Chloroorienticin B (cpd31298) in ModelSEED biochemistry

formula C66H76Cl2N9O24, charge 1, mass 1447.4302; SMILES C[NH2+][C@H](CC(C)C)C(=O)N[C@H]1C(=O)N[C@@H](CC(N)=O)C(=O)N[C@H]2C(=O)N[C@H]3C(=O)N[C@H](C(=O)N[C@H](C(=O)[O-])c4cc(O)cc(O)c4-c4cc3ccc4O)[C@H](O[C@H]3C[C@](C)([NH3+])[C@@H](O)[C@H](C)O3)c3ccc(c(Cl)c3)Oc3cc2cc(c3O[C@@H]2O[C@H](CO)[C@@H](O)[C@H](O)[C@H]2O)Oc2ccc(cc2Cl)[C@H]1O; InChIKey ATHQCOUEZPBNLP-JWYJDYCQSA-O

KEGG C20721; ChEBI 75963

Formed in:
- dTDP-L-epivancosamine + Desvancosaminyl-vancomycin <=> H+ + dTDP + Chloroorienticin B (rxn40349, EC 2.4.1.311)
Consumed in:
- dTDP-L-vancosamine + Chloroorienticin B <=> H+ + dTDP + Chloroeremomycin (rxn52180)